MNXR160725: Phosphatidyl inositol 4-phosphate5-kinase(C18:0,C18:1)

Reaction: Phosphatidyl inositol4,5-bisphosphate(plasmodium,C18:0,C18:1) (MNXM1093663) + ADP (MNXM40333) = 1-Phosphatidyl-1D-myo-inositol4-phosphate(plasmodium,C18:0,C18:1) (MNXM1093681) + ATP (MNXM3)
Not balanced or not checked.

The same reaction in each source database:
- BiGG PI4P5K_18_0_18_3 (Phosphatidyl inositol 4-phosphate5-kinase(C18:0,C18:1)): ADP C10H12N5O10P2 + H+ + Phosphatidyl inositol4,5-bisphosphate(plasmodium,C18:0,C18:1) = ATP C10H12N5O13P3 + 1-Phosphatidyl-1D-myo-inositol4-phosphate(plasmodium,C18:0,C18:1)
